Airway remodeling
Key event 2013, AOP-Wiki

Level of organisation: Organ
Upstream events: Epithelial Mesenchymal Transition; Fibroblast proliferation and differentiation
Downstream events: Chronic obstructive pulmonary disease

Part of:
- Adverse outcome pathway of PM-induced respiratory toxicity (AOP 452, as key event)